Pathway figure: Pathways interactions of ethanolic extracts of Antrodia cinnamomea with ginger
Paper: Enhancing the Anticancer Activity of Antrodia cinnamomea in Hepatocellular Carcinoma Cells via Cocultivation With Ginger: The Impact on Cancer Cell Survival Pathways. San-Yuan Chen, et al. Front Pharmacol. 2018;9:780. PMC6058215, F7
Text mining of the figure suggests these Homo sapiens genes: CCNB1, CCND1, CDK1, MAPK14, BCL2, CCNA1, CCNA2, B3GNT2, POLD1, EPHB2, MAPK1, MAPK3, CRK, AIMP2, GRAP2, AHSA1, POLDIP2, MAPK11, MAPK12, MAPK13

Caption: Proposed diagrams depicting effect of EACG on cell cycle, MAP kinases, and apoptosis signaling pathway. The modification of secondary metabolites of AC was induced by co-incubation with ginger. The interplay between these signaling networks at different cellular levels results in the ability of EACG to induce subG1/G2M arrest and apoptosis in Huh-7 cells.
